MNXR170652: glucosyl-dolichyl phosphate glucuronosyltransferase

Reaction: an archaeal dolichyl alpha-D-glucosyl phosphate (MNXM1088899) + UDP-alpha-D-glucuronate (MNXM1104890) = an archaeal dolichyl beta-D-glucuronosyl-(1->4)-alpha-D-glucosyl phosphate (MNXM1088900) + UDP (MNXM1102128)
Not balanced or not checked.
Compounds:
- an archaeal dolichyl alpha-D-glucosyl phosphate (MNXM1088899; rheaP:14396)
- UDP-alpha-D-glucuronate (MNXM1104890; chebi:58052), C15H19N2O18P2, charge -3, SMILES O=C1C=CN([C@@H]2O[C@H](COP(=O)([O-])OP(=O)([O-])O[C@H]3O[C@H](C(=O)[O-])[C@@H](O)[C@H](O)[C@H]3O)[C@@H](O)[C@H]2O)C(=O)N1
- an archaeal dolichyl beta-D-glucuronosyl-(1->4)-alpha-D-glucosyl phosphate (MNXM1088900; rheaP:14397)
- UDP (MNXM1102128; chebi:58223), C9H11N2O12P2, charge -3, SMILES O=C1C=CN([C@@H]2O[C@H](COP(=O)([O-])OP(=O)([O-])[O-])[C@@H](O)[C@H]2O)C(=O)N1
EC numbers: 2.4.1.356 (glucosyl-dolichyl phosphate glucuronosyltransferase)

The same reaction in each source database:
- Rhea 56160: an archaeal dolichyl alpha-D-glucosyl phosphate + UDP-alpha-D-glucuronate = an archaeal dolichyl beta-D-glucuronosyl-(1->4)-alpha-D-glucosyl phosphate + UDP + H(+)
